Data on one enzyme class from the literature (BRENDA)
Reaction: dihydrozeatin + NADP+ = zeatin + NADPH + H+

Natural substrates and products:
- trans-zeatin + NADPH -> dihydrozeatin + NADP+; Phaseolus vulgaris [Martin 1989]

Substrates and products:
- no activity with: ribosylzeatin, cis-zeatin, O-xylosylzeatin, N6-(DELTA2-isopentenyl)adenine, or N6-(DELTA2-isotentenyl)adenosine; Phaseolus vulgaris [Martin 1989]
- zeatin + NADPH + H+ -> dihydrozeatin + NADP+; Pisum sativum [Gaudinova 2005]
- zeatin + NADPH -> dihydrozeatin + NADP+; Phaseolus vulgaris [Martin 1989]

Cofactors:
- NADPH; Pisum sativum [Gaudinova 2005]
- NADPH (required, NADH cannot substitute for NADPH); Phaseolus vulgaris [Martin 1989]

Inhibitors (-):
- diethyldithiocarbamic acid (10 mM, completely suppressed in vitro); Pisum sativum [Gaudinova 2005]

KM:
- 0.07 mM for trans-zeatin (high molecular weight isoenzyme); Phaseolus vulgaris [Martin 1989]
- 0.1-0.23 mM for trans-zeatin (low molecular weight isoenzyme, instability of the isoenzyme after gel filtration may contibute to the variation between experiments); Phaseolus vulgaris [Martin 1989]

Localisation:
- soluble; Phaseolus vulgaris [Martin 1989]

Source tissue:
- embryo (immature); Phaseolus vulgaris [Martin 1989]
- leaf; Pisum sativum [Gaudinova 2005]

Molecular weight:
- 25000 Da (low molecular weight isoenzyme, gel filtration); Phaseolus vulgaris [Martin 1989]
- 55000 Da (high molecular weight isoenzyme, gel filtration); Phaseolus vulgaris [Martin 1989]

pH optimum:
- 7.5-8; Phaseolus vulgaris [Martin 1989]

Stability:
- glycerol, 20%, stabilizes; Phaseolus vulgaris [Martin 1989]

Storage:
- -20°C, in 0.05 M phosphate buffer containing 5 mM DTT, 0.5 mM EDTA, 5 mM NADPH, 0.5 M KCl and 20% glycerol: loss of about 10% of activity after 3 days; Phaseolus vulgaris [Martin 1989]

Purification:
- partial; Phaseolus vulgaris [Martin 1989]

Enzyme: EC 1.3.1.69: zeatin reductase.
Class: Oxidoreductases > Acting on the CH-CH group of donors > With NAD+ or NADP+ as acceptor
Synonyms: EC 1.1.1.242, reductase, zeatin, ZRED
KEGG pathways: Biosynthesis of secondary metabolites; Zeatin biosynthesis
Protein:
- Phaseolus vulgaris [Martin 1989]
- L. cv. Gotik and L. cv. Canis; Pisum sativum [Gaudinova 2005]
Names used:
- ZRED; Pisum sativum [Gaudinova 2005]

References:
[Martin 1989] Martin, R.C.; Mok, M.C.; Shaw, G.; Mok, D.W. An enzyme mediating the conversion of zeatin to dihydrozeatin in Phaseolus embryos (1989), Plant Physiol., 90, 1630-1635.
[Gaudinova 2005] Gaudinova, A.; Dobrev, P.I.; Solcova, B.; Novak, O.; Strnad, M.; Friedecky, D.; Motyka, V. The involvement of cytokinin oxidase/dehydrogenase and zeatin reductase in regulation of cytokinin levels in pea (Pisum sativum L.) leaves (2005), J. Plant Growth Regul., 24, 188-200.